Reaction: 3'-Phosphoadenylyl sulfate + hEST <-> Enzyme-ligand complex (SABIO-RK)

Homo sapiens: estrone sulfotransferase (EC 2.8.2.4), SULT1E1 (P49888). Source: Crystal structure of the human estrogen sulfotransferase-PAPS complex: evidence for catalytic role of Ser137 in the sulfuryl transfer reaction (PMID 11884392).
  3'-Phosphoadenylyl sulfate + hEST => Enzyme-ligand complex; tissue liver; pH 7.5, 37 °C; concentration(3'-Phosphoadenylyl sulfate) 8.4e-05 to 0.00084 M, concentration(hEST) 1e-06 M, kcat 0.0003167 ± 0.0016 s^-1
  3'-Phosphoadenylyl sulfate + hEST => Enzyme-ligand complex; tissue liver
  hEST + 3'-Phosphoadenylyl sulfate => Enzyme-ligand complex; tissue liver